Regulon: SCO7173 regulon
Species: Streptomyces coelicolor A3(2)
Database: Abasy Atlas

Activated targets (37):
- SCO3347: weak evidence
- SCO5439: weak evidence
- uvrA (SCO1958): weak evidence
- SCO2753: weak evidence
- SCO4920: weak evidence
- SCO1492: weak evidence
- SCO0399: weak evidence
- atpG (SCO5372): weak evidence
- atpE (SCO5368): weak evidence
- hemA (SCO3319): weak evidence
- SCO3892: weak evidence
- rplA (SCO4649): weak evidence
- SCO0766: weak evidence
- SCO6743: weak evidence
- recX (SCO5770): weak evidence
- SCO5088, actinorhodin polyketide beta-ketoacyl synthase beta subunit: weak evidence
- SCO4958: weak evidence
- SCO5080, hydrolase: weak evidence
- SCO6277: weak evidence
- rpsD (SCO1505): weak evidence
- SCO6374: weak evidence
- rpsL (SCO4659): weak evidence
- SCO2954: weak evidence
- SCO6753: weak evidence
- SCO2953: weak evidence
- SCO5075, oxidoreductase: weak evidence
- SCO5073, oxidoreductase: weak evidence
- actII-2 (SCO5083), actinorhodin transporter: weak evidence
- rpmD (SCO4720): weak evidence
- SCO4769: weak evidence
- SCO7089: weak evidence
- SCO1935: weak evidence
- SCO4908: weak evidence
- gyrA (SCO3873): weak evidence
- SCO5166: weak evidence
- SCO3857: weak evidence
- pdxT (SCO1522): weak evidence

Repressed targets (57):
- SCO6232: weak evidence
- SCO6234: weak evidence
- apeB (SCO3801): weak evidence
- SCO1955: weak evidence
- SCO1209: weak evidence
- SCO7054: weak evidence
- SCO5039: weak evidence
- afsQ2 (SCO4906): weak evidence
- SCO1066: weak evidence
- SCO1657: weak evidence
- SCO5746: weak evidence
- SCO7631: weak evidence
- SCO3975: weak evidence
- SCO5532: weak evidence
- SCO3979: weak evidence
- SCO0148: weak evidence
- SCO3653: weak evidence
- SCO3401: weak evidence
- dapD (SCO1916): weak evidence
- SCO0471: weak evidence
- SCO1196: weak evidence
- SCO4434: weak evidence
- lipA (SCO2194): weak evidence
- murC (SCO6060): weak evidence
- SCO4230, response regulator: weak evidence
- SCO4948: weak evidence
- SCO1048: weak evidence
- ramS (SCO6682), hypothetical protein: weak evidence
- SCO1167: weak evidence
- SCO1370: weak evidence
- SCO3397: weak evidence
- SCO1968, secreted hydrolase: weak evidence
- SCO4228, phosphate transport system regulator: weak evidence
- SCO4229, sensor kinase: weak evidence
- SCO1054: weak evidence
- tatA (SCO1633): weak evidence
- SCO1119: weak evidence
- SCO2018: weak evidence
- SCO4276: weak evidence
- SCO2328: weak evidence
- SCO6470: weak evidence
- SCO4971: weak evidence
- SCO6548: weak evidence
- SCO2428: weak evidence
- SCO4263: weak evidence
- SCO3750: weak evidence
- gpmA (SCO4209): weak evidence
- SCO0605: weak evidence
- SCO5917: weak evidence
- SCO3846: weak evidence
- SCO5842: weak evidence
- SCO2187: weak evidence
- ispF (SCO4234): weak evidence
- SCO0920: weak evidence
- wblK (SCO7306): weak evidence
- SCO4384: weak evidence
- arcA (SCO0613): weak evidence
